CILK1 (intestinal cell (MAK-like) kinase)
Signalling relations curated in SPIKE. Organism: Homo sapiens.

Interacts with: SMAD1 (IP) [PMID 15231748, 16189514]; ATP6V0D1 (IP) [PMID 16713569]